Automatic matches of the figure's words to Homo sapiens gene names (unchecked): BRAF, MTOR, PTEN

Caption: BRAF inhibition and genetic mechanisms of secondary cancer and resistance. BRAF Inhibition: BRAFV600E results in constitutive activation of the pro-survival MAPK pathway. BRAF inhibitors target the oncogenic BRAF mutation and initially are highly effective. Secondary Cancer: BRAF inhibitors can paradoxically activate the MAPK pathway in cells with wild type BRAF and oncogenic RAS mutations by signaling through CRAF, resulting in cSCC development. The occurrence of cSCC is reduced when MEK inhibitors are used to further restrict the activation of the MAPK pathway. Resistance to both BRAF inhibition and MEK inhibition predominately develop through RAS, BRAFV600E, MEK, RTK, PTEN, or AKT mutations indicated by red stars. These mutations either reactivate the MAPK pathway or upregulate the PI3K/AKT/mTOR pro-survival pathway. cSCC, cutaneous squamous cell carcinoma; RTK, receptor tyrosine kinase; MAPK, mitogen activated protein kinase; BRAF, v-Raf murine sarcoma viral oncogene homolog B; ERK, extracellular signal-regulated kinase; MEK, MAPK/ERK Kinase 1; RAS, rat sarcoma; AKT, protein kinase B; PI3K, phosphoinositide 3-kinase; mTOR, mammalian target of rapamycin; PTEN, phosphatase and tensin homolog.
Paper: The Role of Senescent Cells in Acquired Drug Resistance and Secondary Cancer in BRAFi-Treated Melanoma. Elizabeth L. Thompson, et al. Cancers (Basel). 2021 May;13(9):2241. PMC8125319, F2
Pathway figure: Senescent Cells in Acquired Drug Resistance and Secondary Cancer in BRAFi-Treated Melanoma
